MAML1: innate immunity interactions
Curated in InnateDB. Organism: Homo sapiens.

NME2 physically associates with MAML1 promoter (physical association; MAML1 DNA). chromatin immunoprecipitation assay, epithelial cell of lung, lung adenocarcinoma cell line, PMID 25249619